1-O-alkyl-2-acylglycerol
========================

SwissLipids class SLM:000117133.
Abbreviation: DAG(O-) | DG(O-)
Synonyms: Diacylglycerol (O-)
Parent class: Monoalkylmonoacylglycerol
Formula: C4H6O4R2
SMILES: OCC(CO[*])OC([*])=O
ChEBI: CHEBI:598
Subclasses: 1-O-alkyl-2-acyl-sn-glycerol
Lipid structures in the class: 608